Reaction: L-citrulline (MNXM732471) [side 1] + L-tyrosine (MNXM76) [side 2] = L-citrulline (MNXM732471) [side 2] + L-tyrosine (MNXM76) [side 1]
Mass and charge balanced. Transport between compartments.

The same reaction in each source database:
- BiGG: L-Citrulline [cytosol] + L-Tyrosine [extracellular] = L-Tyrosine [cytosol] + L-Citrulline [extracellular]

Names: Amino Acid-Polyamine-Organocation (APC)
EC numbers: 2.A.3.8.15
Source identifiers: BiGG r2063
MetaNetX MNXR105972
